TBCC (Homo sapiens): relations recorded in Comparative Toxicogenomics Database
Gene-to-gene relations here were derived automatically, often by joining two papers through a shared chemical. They need not mean that one gene acts on the other.

TBCC has its expression controlled by INS [PMID 28628672].
TBCC is affected by 17beta-hydroxy-17-methylestra-4,9,11-trien-3-one [PMID 17152098]; 3-isobutyl-1-methyl-7H-xanthine [PMID 28628672]; CH-223191 [PMID 29704546]; Lactic Acid [PMID 30851411]; N(alpha)-methyl-L-tryptophan [PMID 31054353]; all-trans-retinoic acid [PMID 33167477]; aristolochic acid A [PMID 33212167]; benzo[a]pyrene [PMID 27901495]; bisphenol A [PMID 28628672]; copper(II) sulfate [PMID 19549813]; cyclosporin A [PMID 20106945]; dexamethasone [PMID 28628672]; diethylstilbestrol [PMID 36621641]; doxorubicin [PMID 29803840]; emodin [PMID 16045814]; indometacin [PMID 28628672]; irinotecan [PMID 15956246, 20185912]; ketoconazole [PMID 36621641]; leflunomide [PMID 28988120]; rotenone [PMID 28374803, 29331484]; sarin [PMID 19522546]; temozolomide [PMID 31758290]; urethane [PMID 28818685]; valproic acid [PMID 25979313].